Genome-based selection and application of food-grade microbes for chickpea milk fermentation towards increased l-lysine content, elimination of indigestible sugars, and improved flavour
Genome-based selection and application of food-grade microbes for chickpea milk fermentation towards increased l-lysine content, elimination of indigestible sugars, and improved flavour. Muzi Tangyu, et al. Microb Cell Fact. 2021;20:109. PMC8161961, F1

Microbial pathways for the synthesis and degradation of l-lysine. Potential l-lysine overproducers were identified from the NCC database based on the presence and absence of key genes related to the well-established routes of l-lysine metabolism []. Enzymes shown in yellow were essential for l-lysine biosynthesis, whereas enzymes shown in blue were involved in competing pathways and l-lysine degradation [–]. The presence of diaminopimelate decarboxylase (lysA) was regarded as essential for potential l-lysine-producing strains (level 1). Diaminopimelate epimerase (dapF) and diaminopimelate dehydrogenase (ddh) were then used to infer the putative pathway involved (level 2). DP dehydrogenase pathway, SP succinylase pathway, AP acetylase pathway, DapA 4-hydroxy-tetrahydrodipicolinate synthase, DapB 4-hydroxytetrahydrodipicolinate reductase, DapD tetrahydrodipicolinate succinylase, DapC succinyl-amino-ketopimelate transaminase, DapE N-succinyl-diaminopimelate desuccinylase, DapF diaminopimelate epimerase, Ddh diaminopimelate dehydrogenase, THDP-NAT tetrahydrodipicolinate acetylase, PatA N-acetyl-amino-ketopimelate aminotransferase, NAD-DAC N-acetyl-diaminopimelate deacetylase, LysA diaminopimelate decarboxylase, Hom homoserine dehydrogenase, MurF UDP-N-acetylmuramoylalanyl-d-glutamyl-2,6-diamino-pimelate-d-alanyl-d-alanyl ligase, EC 1.4.3.14 l-lysine oxidase, EC 5.1.1.5 lysine racemase, KamA l-lysine 2,3-aminomutase, DavB lysine 2-monooxygenase; CadA, lysine decarboxylase; LucD, lysine N6-hydroxylase

Candidate Homo sapiens genes, from OCR of the figure and alias matching: AKR1C1, RPL24, IGKV1D-8, IGKV3D-7, RPL23, IGKV1D-43, TRIM54
